A biochemical reaction

Equation
N-Methyl-L-amino acid + H2O + Oxygen <=> L-Amino acid + Formaldehyde + Hydrogen peroxide

Compounds
- H2O (C00001, H2O)
- Oxygen (C00007, O2)
- Hydrogen peroxide (C00027, H2O2)
- Formaldehyde (C00067, CH2O)
- L-Amino acid (C00151, C2H4NO2R)
- N-Methyl-L-amino acid (C03148, C3H6NO2R)

Substrate-product pairs
- L-Amino acid / N-Methyl-L-amino acid (RC00190)
- Formaldehyde / N-Methyl-L-amino acid (RC00557)
- Oxygen / Hydrogen peroxide (RC02755)

The reaction described above: N-methyl-L-amino-acid:oxygen oxidoreductase (demethylating)
KEGG reaction R01264

Enzymes
- N-methyl-L-amino-acid oxidase (EC 1.5.3.2)

Comment
- general reaction

Cross-references
- RHEA: 11475
